Pals1 (MGI:MGI:1927339)
GO-CAM causal activity model. Organism: Mus musculus.

Annotated activities:
- Pals1 has GMP kinase activity [sequence similarity: PMID 10753959]
- Pals1 acts causally upstream of or within plasma membrane organization (occurs in neural cell; occurs in cerebral cortex) [mutant phenotype: PMID 19506035]
- Pals1 has protein binding; input Mpdz [physical interaction: PMID 19506035]
- Pals1 has protein binding; input Amotl1 [physical interaction: PMID 18824598]
- Pals1 has protein binding; input Shisa9 [physical interaction: PMID 24498314]
- Pals1 has protein binding; input Amotl2 [physical interaction: PMID 18824598]
- Pals1 has protein binding; input Amot [physical interaction: PMID 18824598]
Other statements:
- Pals1 (located in membrane) [sequence similarity: PMID 10753959]
- Pals1 (located in plasma membrane) [direct assay: PMID 10753959]